Taf1c (MGI:MGI:109576)
GO-CAM causal activity model. Organism: Mus musculus.

Annotated activities:
- Taf1c acts causally upstream of or within transcription by RNA polymerase I [PMID 9050847]
- Taf1c has protein binding; input Tbp [PMID 9050847]
- Taf1c has protein binding; input Taf1a [PMID 9050847]
- Taf1c has protein binding; input Taf1b [PMID 9050847]
Other statements:
- Taf1c (part of RNA polymerase I transcription regulator complex) [PMID 9050847]